Disease: Liberfarb syndrome
KEGG disease H02780
Category: Congenital malformation

Liberfarb syndrome (LIBF) is a multisystem disorder characterized by early-onset retinal degeneration, sensorineural hearing loss, microcephaly, intellectual disability, and skeletal dysplasia with scoliosis and short stature. It has been reported that mutations in PISD cause this syndrome. The phosphatidylserine decarboxylase (PISD) is located in the inner mitochondrial membrane, and is responsible for the conversion of phosphatidylserine (PS) to phosphatidylethanolamine (PE), a process that is essential in all living organisms.

## Genes
* PISD (phosphatidylserine decarboxylase)

## Classification
* Human diseases in ICD-11 classification > 20 Developmental anomalies > Multiple developmental anomalies or syndromes > LD2F  Syndromes with multiple structural anomalies, without predominant body system involvement

## Cross-references
* ICD-11: LD2F.Y
* OMIM: 618889

## References
* Girisha KM et al. The homozygous variant c.797G>A/p.(Cys266Tyr) in PISD is associated with a Spondyloepimetaphyseal dysplasia with large epiphyses and disturbed mitochondrial  function. Hum Mutat 40:299-309 (2019) doi:10.1002/humu.23693
* Peter VG et al. The Liberfarb syndrome, a multisystem disorder affecting eye, ear, bone, and brain development, is caused by a founder pathogenic variant in thePISD gene. Genet Med 21:2734-2743 (2019) doi:10.1038/s41436-019-0595-x
